Ligand: NPTX1
Organism: Homo sapiens
Protein name: Neuronal pentraxin-1

Receptors in cell-cell communication lists:
NPTXR (Neuronal pentraxin receptor): listed by CellTalkDB, ConnectomeDB2025, LIANA consensus; inferred from the human pair; PMID 31969807, 9261167
GRIA4 (Glutamate receptor 4): listed by ConnectomeDB2025; inferred from the human pair; PMID 17610819